MNXR153179: reaction in the MetaNetX namespace

Reaction: Coenzyme F390 (guanosine) + diphosphate = GTP + Coenzyme ferredoxin 420-2 (oxidized)
Not balanced or not checked.
Compounds:
- Coenzyme F390 (guanosine) (MNXM1101263; biggM:f390g)
- diphosphate (MNXM11; chebi:33019), HO7P2, charge -3, SMILES [H]OP(=O)([O-])OP(=O)([O-])[O-]
- GTP (MNXM1103553; chebi:37565), C10H12N5O14P3, charge -4, SMILES NC1=NC2=C(N=CN2[C@@H]2O[C@H](COP(=O)([O-])OP(=O)([O-])OP(=O)([O-])[O-])[C@@H](O)[C@H]2O)C(=O)N1
- Coenzyme ferredoxin 420-2 (oxidized) (MNXM735034; biggM:f420_2)
EC numbers: 2.7.7.M12

The same reaction in each source database:
- BiGG CF3Sg: Diphosphate + Coenzyme F390 (guanosine) = GTP C10H12N5O14P3 + Coenzyme ferredoxin 420-2 (oxidized)
